L-alanine + S-adenosyl-L-methionine = N-methyl-L-alanine + S-adenosyl-L-homocysteine + H(+)
Rhea reaction RHEA:86047

Participants:
- L-alanine [L-alanine zwitterion]: CHEBI:57972; formula C3H7NO2, charge 0; SMILES C[C@H]([NH3+])C(=O)[O-]
- S-adenosyl-L-methionine [S-adenosyl-L-methionine zwitterion]: CHEBI:59789; formula C15H23N6O5S, charge 1; SMILES C[S+](CC[C@H]([NH3+])C(=O)[O-])C[C@H]1O[C@@H](n2cnc3c(N)ncnc32)[C@H](O)[C@@H]1O
- N-methyl-L-alanine [N-methyl-L-alanine zwitterion]: CHEBI:58175; formula C4H9NO2, charge 0; SMILES C[NH2+][C@@H](C)C(=O)[O-]
- S-adenosyl-L-homocysteine [S-adenosyl-L-homocysteine zwitterion]: CHEBI:57856; formula C14H20N6O5S, charge 0; SMILES Nc1ncnc2c1ncn2[C@@H]1O[C@H](CSCC[C@H]([NH3+])C(=O)[O-])[C@@H](O)[C@H]1O
- H(+) [hydron]: CHEBI:15378; formula H, charge 1; SMILES [H+]
Reaction SMILES (left to right): C[C@H]([NH3+])C(=O)[O-].C[S+](CC[C@H]([NH3+])C(=O)[O-])C[C@H]1O[C@@H](N2C=NC3=C2N=CN=C3N)[C@H](O)[C@@H]1O>>C[NH2+][C@@H](C)C(=O)[O-].NC1=NC=NC2=C1N=CN2[C@@H]1O[C@H](CSCC[C@H]([NH3+])C(=O)[O-])[C@@H](O)[C@H]1O.[H+]
Status: approved, chemically balanced.

Enzymes curated in Swiss-Prot (1 proteins, 1 organisms):
- Aspergillus aculeatus (strain ATCC 16872 / CBS 172.66 / WB 5094): aacB, N-methyltransferase aacB (A0A1L9X985; physiological direction left-to-right; experimental; PMID:40137209)

Literature: PMID:40137209
